Relations of Homo sapiens GLRX in Comparative Toxicogenomics Database, through Pathway Commons
This database curates links between chemicals and genes. Its gene-to-gene pairs are inferred by rule, often only because both genes are linked to the same chemical, so the cited papers may not show a direct effect.

GLRX catalyses a step that follows the step catalysed by ATOX1 [PMID 24816595, 32278528]; ATP7A [PMID 11350187, 14985339, 15467011, 15923132, 21336677, 23345593 and 5 more]; ATP7B [PMID 16549536, 24368744, 24522273, 24816595, 32278528]; CLDN3 [PMID 23053666, 24816595]; CLDN4 [PMID 23053666, 24816595]; MTHFR [PMID 24583748, 24816595]; SCO1 [PMID 21563821, 24816595]; SCO2 [PMID 21563821, 23345593, 24816595]; SELENBP1 [PMID 23720494, 24816595]; SLC31A1 [PMID 24816595, 25594011, 32278528]; SLC31A2 [PMID 24522273, 24816595]; SMIM1 [PMID 23720494, 24816595].
GLRX catalyses a step that precedes the step catalysed by OGG1 [PMID 19193190, 19896490].
GLRX changes the state of RELA; SIRT1 [PMID 24451382].
GLRX controls consumption of sodium arsenate [PMID 20025242].
GLRX controls expression of ICAM1.
GLRX controls production of 8-hydroxy-2'-deoxyguanosine [PMID 19896490].
GLRX has its expression controlled by NOG [PMID 27188386]; TGFB1 [PMID 20864298].
GLRX has its state changed by ATOX1 [PMID 24522867, 32278528]; ATP7A [PMID 11350187, 14985339, 15467011, 15923132, 21336677, 23345593 and 5 more]; ATP7B [PMID 16549536, 24368744, 24522273, 24522867, 32278528]; CLDN3 [PMID 23053666, 24522867]; CLDN4 [PMID 23053666, 24522867]; MTHFR [PMID 24522867, 24583748]; SCO1 [PMID 21563821, 24522867]; SCO2 [PMID 21563821, 23345593, 24522867]; SELENBP1 [PMID 23720494, 24522867]; SLC31A1 [PMID 24522867, 25594011, 32278528]; SLC31A2 [PMID 24522273, 24522867]; SMIM1 [PMID 23720494, 24522867].
GLRX is affected by 17beta-estradiol [PMID 23019147, 32145629]; 17beta-hydroxy-5alpha-androstan-3-one [PMID 29581250]; 2,3,7,8-tetrachlorodibenzodioxine [PMID 12377990, 17035482, 18796159, 19684285, 19770486, 21215274 and 3 more]; 2-palmitoylglycerol [PMID 37199045]; 3,3',4,4'-tetrachlorobiphenyl [PMID 20638727]; 8-Br-cAMP [PMID 22079614]; CGP 52608 [PMID 28238834]; Copper [PMID 20971185]; Lactic Acid [PMID 30851411]; N(alpha)-methyl-L-tryptophan [PMID 31054353]; N-nitrosodimethylamine [PMID 17547211]; aflatoxin B1 [PMID 19770486, 22100608, 27153756, 33354967]; all-trans-retinoic acid [PMID 15498508, 23724009, 33167477]; antimonite [PMID 32076005]; aristolochic acid A [PMID 33212167]; arsenite(3-) [PMID 32076005]; asbestos [PMID 17297452]; azathioprine [PMID 22623647]; azoxystrobin [PMID 33512557]; benzo[a]pyrene [PMID 21632981, 22209252, 26238291, 27901495, 32234424]; bis(2-ethylhexyl) phthalate [PMID 31163220]; bisphenol A [PMID 21786754, 30612256, 30903817]; butan-1-ol [PMID 29432896]; cadmium dichloride [PMID 24527689, 26472689]; caffeine [PMID 11793227].
GLRX is affected by chloropicrin [PMID 26352163]; cinnamaldehyde [PMID 20351055]; copper(II) sulfate [PMID 19549813]; cyclosporin A [PMID 20106945]; deguelin [PMID 33512557]; diethylstilbestrol [PMID 36621641]; dorsomorphin [PMID 27188386]; entinostat [PMID 27188386]; ethanol [PMID 29432896]; fenpyroximate [PMID 33512557]; gemcitabine [PMID 17039268]; glycidyl methacrylate [PMID 36641056]; hydrogen peroxide [PMID 12414654]; hydroquinone [PMID 31256213]; isobutanol [PMID 29432896]; ivermectin [PMID 32959892]; medroxyprogesterone acetate [PMID 20843944]; menadione [PMID 12414654]; mercury dichloride [PMID 18321861]; methylmercury chloride [PMID 27180086]; nickel atom [PMID 23195993]; nickel dichloride [PMID 17547211]; ochratoxin A [PMID 32905824]; ozone [PMID 35430440]; paracetamol [PMID 11793227, 21420995, 29067470].
GLRX is affected by perfluorooctanoic acid [PMID 26879310]; phenylmercury acetate [PMID 26272509, 27188386]; picoxystrobin [PMID 33512557]; potassium chromate [PMID 22714537]; raloxifene hydrochloride [PMID 14699072]; rotenone [PMID 33512557]; sodium arsenite [PMID 12016162, 12377979, 29361514, 34032870]; sulforaphane [PMID 26833863]; sunitinib [PMID 31533062]; tamibarotene [PMID 15498508]; tebufenpyrad [PMID 33512557]; temozolomide [PMID 31758290]; tert-butyl hydroperoxide [PMID 12414654, 18804290]; tetrahydropalmatine [PMID 20109541]; thifluzamide [PMID 33512557]; thioacetamide [PMID 11793227, 34492290]; trichostatin A [PMID 24935251, 27188386, 28542535]; triclosan [PMID 30510588]; tunicamycin [PMID 29453283]; valproic acid [PMID 23179753, 25979313, 26272509, 27188386, 28001369, 29154799]; vorinostat [PMID 22083351, 27188386].
GLRX is in a complex with RORA.